CDV3
Organism: Homo sapiens
Identifier: Q9UKY7
Protein name: Protein CDV3 homolog

Regulation collected from pathway and interaction resources:
- ABL1 (Tyrosine-protein kinase ABL1) acts on CDV3 [SPIKE; PMID 12606058, 20841568]
- AR (Androgen receptor) regulates transcription of CDV3 [HTRIdb; PMID 20610535]
- FOXP3 (Forkhead box protein P3) regulates transcription of CDV3 [HTRIdb; PMID 20554955]

Intercellular roles and location: intracellular
NetPath pathways: Epidermal growth factor receptor (EGFR); Fibroblast growth factor-1 (FGF1); Thymic stromal lymphopoietin (TSLP)